COPS7A: pathway-derived functional interactions
Reactome functional interaction network. Organism: Homo sapiens.

- COPS7A acts on [catalysis, same complex] CUL4A, CUL4B, DDB1, DDB2, ERCC8, RBX1.
- COPS7A acts on [catalysis] ANKRD9, ASB1, ASB10, ASB11, ASB12, ASB13, ASB14, ASB15, ASB16, ASB17, ASB18, ASB2, ASB3, ASB4, ASB5, ASB6, ASB7, ASB8, ASB9, BTBD1, BTBD6, BTRC, CCDC22, CCNF, CISH, COMMD1, COP1, CUL1, CUL2, CUL3, CUL5, DCAF10, DCAF11, DCAF13, DCAF16, DCAF17, DCAF4, DCAF5, DCAF6, DCAF7, DCAF8, DCUN1D1, DDA1, DTL, ELOB, ELOC, FBXL12, FBXL13, FBXL14, FBXL15, FBXL16, FBXL18, FBXL19, FBXL20, FBXL21P, FBXL22, FBXL3, FBXL4, FBXL5, FBXL7, FBXL8, FBXO10, FBXO11, FBXO15, FBXO17, FBXO2, FBXO21, FBXO22, FBXO27, FBXO30, FBXO31, FBXO32, FBXO4, FBXO40, FBXO41, FBXO44, FBXO6, FBXO7, FBXO9, FBXW10, FBXW11, FBXW12, FBXW2, FBXW4, FBXW5, FBXW7, FBXW8, FBXW9, FEM1A, FEM1B, FEM1C, GAN, KBTBD13, KBTBD6, KBTBD7, KBTBD8, KCTD6, KCTD7, KEAP1, KLHL11, KLHL13, KLHL2, KLHL20, KLHL21, KLHL22, KLHL25, KLHL3, KLHL41, KLHL42, KLHL5, KLHL9, LMO7, LRR1, LRRC41, NEURL2, RBBP5, RBBP7, RNF7, SKP1, SKP2, SOCS2, SOCS3, SOCS5, SOCS6, SPSB1, SPSB2, SPSB3, SPSB4, TULP4, VHL, WDR5, WDTC1, WSB1, WSB2, ZBTB16.
- COPS7A is acted on by [activation] ACTB, ACTL6A, ACTR5, ACTR8, INO80, INO80B, INO80C, INO80D, INO80E, MCRS1, NFRKB, RUVBL1, TFPT, YY1.
- COPS7A is functionally linked, without direction, to [same complex, shared input] STON2, TOR1A.
- COPS7A is functionally linked, without direction, to [same complex] COPS2, COPS3, COPS4, COPS5, COPS6, COPS8, GPS1.
- COPS7A is functionally linked, without direction, to [shared input] CCNH, CDK7, CETN2, ERCC2, ERCC3, ERCC6, GTF2H1, GTF2H2, GTF2H3, GTF2H4, GTF2H5, MNAT1, POLR2A, POLR2B, POLR2C, POLR2D, POLR2E, POLR2F, POLR2G, POLR2H, POLR2I, POLR2J, POLR2K, POLR2L, RAD23B, XPC.